pcsk9 (ZFIN:ZDB-GENE-060927-1)
GO-CAM causal activity model. Organism: Danio rerio.

Annotated activities:
- pcsk9 acts causally upstream of or within neurogenesis [mutant phenotype: PMID 16893422]
- pcsk9 acts causally upstream of or within central nervous system development [mutant phenotype: PMID 16893422]